Caption: FOXC1 And SMARCD1 role in hair follicle development (anagen phase). FOXC1 is expressed in dermal papilla cells and acts on keratinocytes differentiation while SMARCD1 acts on AR signaling pathway
Paper: Di-Genic Inheritance in Genodermatoses: Insights from Two Consanguineous Cases in a Reference Lebanese Center within the Middle East and North Africa (MENA) Region. Ayat Kadhi, et al. Dermatol Pract Concept. 2025 Jan;15(1). PMC11928134, F6
Pathway figure: FOXC1 And SMARCD1 role in hair follicle development (anagen phase)
